Possible Homo sapiens genes, matched automatically to the figure's text: ATM, GRP, CDS1

Caption: A schematic representation of the DNA damage and replication checkpoints in various organisms. The human/mouse pathway is based on evidence from both organisms. Bold arrows indicate some evidence for direct biochemical regulation, although this evidence may only be in vitro phosphorylation. Dashed arrows indicate that the regulation has been shown in vivo not to be sufficient for establishment of cell cycle arrest. In both cases the regulation seems to be more important for maintenance of the arrest. A question mark after a protein indicates that there is only circumstantial evidence for its involvement. A question mark without a protein indicates that there is evidence for some protein at that point in the pathway, but no evidence as to its identity.
Paper: Chk1 and Cds1: linchpins of the DNA damage and replication checkpoint pathways. Nicholas Rhind, et al. J Cell Sci. ;113(Pt 22):3889-3896. PMC2863124, F1
Pathway figure: DNA damage and replication checkpoints in various organisms
